# AKT1 (AKT serine/threonine kinase 1) (part 5 of 7)

Organism: Homo sapiens
Source: CollecTRI2
Regulator class: candidate transcription cofactor
Content: signed links from curated resources and from text mining of abstracts (ExTRI2); counts in brackets are statements of an increase or a decrease

Activated targets, continued:
- SPARC: ExTRI2 (6 up, 0 down); PMID 22567126, 36462647, 37644376, 31995609, 15469933, 31062076, 20472716
- SPC24: ExTRI2; PMID 35543858
- SPDEF: ExTRI2; PMID 34139546
- SPHK1: ExTRI2 (4 up, 2 down); PMID 17482291, 19956567, 17388800, 27840081, 32402408, 35129008, 21392556, 30575912
- SPHK2: ExTRI2; PMID 36882214
- SPOCK1: ExTRI2 (4 up, 0 down); PMID 32291390, 37753805, 24359616, 27889608, 23022495
- SPON1: ExTRI2 (2 up, 0 down); PMID 27091427
- SPP1: ExTRI2 (38 up, 2 down); PMID 15705860, 16614705, 26529285, 36701359, 19602124, 27657042, 21337710, 19262113 and 28 more
- SPRR2C: ExTRI2; PMID 35866915
- SPRR3: ExTRI2; PMID 25278290, 35350667
- SPRY2: ExTRI2; PMID 20890302
- SPRY4: ExTRI2; PMID 32196809
- SRD5A1 (steroid 5 alpha-reductase 1): ExTRI2; PMID 20810561
- SREBF1: ExTRI2 (49 up, 7 down); PMID 29555473, 36431025, 21240525, 36960852, 23153363, 33537812, 17989724, 33414447 and 43 more
- SREBF2: ExTRI2 (16 up, 4 down); PMID 37661645, 29122977, 22005015, 33414447, 31932581, 22355094, 29678744, 29113347 and 9 more
- SRF: ExTRI2 (3 up, 0 down); PMID 22385615, 24106278, 11751455, 34646152, 17562852
- SRGAP2: ExTRI2; PMID 21148482
- SRPK2: ExTRI2; PMID 35153686
- SRY: ExTRI2; PMID 15769848
- SSH1: ExTRI2; PMID 20432459
- ST3GAL5 (ST3 beta-galactoside alpha-2,3-sialyltransferase 5): ExTRI2 (3 up, 0 down); PMID 28424212
- ST6GAL1: ExTRI2; PMID 34157397
- STAR: ExTRI2 (4 up, 1 down); PMID 31619582, 36709824, 32565247, 33290750, 27113901
- STAT1: ExTRI2 (2 up, 0 down); PMID 33093643, 17255531, 32196809
- STAT3: ExTRI2 (25 up, 5 down); PMID 36806887, 27209607, 33299873, 37544281, 29894800, 33097188, 31934024, 21197106 and 28 more
- STAT5A: ExTRI2 (4 up, 0 down); PMID 20849614, 36895965, 30413360, 23028142
- STC1: ExTRI2 (5 up, 0 down); PMID 22069492, 27461417, 38107570, 35785493, 32162740
- STC2: ExTRI2; PMID 31297902
- STIM1: ExTRI2 (2 up, 1 down); PMID 22031597, 24523925, 25015419
- STK38: ExTRI2 (2 up, 0 down); PMID 22142472
- STK39: ExTRI2 (2 up, 0 down); PMID 22949526
- STMN1 (stathmin 1): ExTRI2 (3 up, 2 down); PMID 34253824, 34827581, 31994271, 29667783, 23383112, 20657188, 19513025, 21683992
- STOML2: ExTRI2; PMID 23667687
- STRA8: ExTRI2; PMID 25766327
- STRN: ExTRI2; PMID 30138337
- STS: ExTRI2; PMID 35101458
- STUB1: ExTRI2, GOA (2 up, 0 down); PMID 18292230, 33209884
- SULT2B1: ExTRI2; PMID 31757214
- SYCP3: ExTRI2; PMID 31210146
- SYK: ExTRI2; PMID 32326855, 33318192
- SYN1 (synapsin I): ExTRI2; PMID 29085600
- SYP: ExTRI2 (3 up, 0 down); PMID 28372486, 26172083, 23271319, 30928478, 35575872
- SYT12: ExTRI2; PMID 32108133
- SYTL1: ExTRI2; PMID 15998322
- TACSTD2: ExTRI2; PMID 35882754
- TAGLN2: ExTRI2; PMID 25442283
- TAP1: ExTRI2; PMID 21109975
- TAPBP: ExTRI2; PMID 21109975
- TAS2R63P: ExTRI2 (3 up, 2 down); PMID 26569621, 19240722, 17763954, 30807642, 33461581, 28886153, 32229782
- TAT: ExTRI2 (2 up, 0 down); PMID 33461468
- TBC1D4: ExTRI2 (14 up, 5 down); PMID 23843462, 18701652, 25923736, 18276765, 16880201, 34724097, 11994271, 21454690 and 35 more
- TBC1D7 (TBC1 domain family member 7): ExTRI2; PMID 30143532
- TBK1: ExTRI2; PMID 22972931
- TBX1 (T-box transcription factor 1): ExTRI2; PMID 28753115
- TBX2: ExTRI2; PMID 19216023
- TBX21: ExTRI2 (2 up, 0 down); PMID 27053161, 29487385, 20620941
- TCF12: ExTRI2 (3 up, 0 down); PMID 29435158, 30982999
- TCF7L2: ExTRI2; PMID 33277756
- TCL1A: ExTRI2 (2 up, 1 down); PMID 23093782, 17297472, 16835233
- TDO2: ExTRI2; PMID 27050278, 31177425
- TEK: ExTRI2 (12 up, 0 down); PMID 33946902, 22996814, 25888524, 36116242, 17901375, 33447425, 29387247, 22412941 and 2 more
- TERT: ExTRI2 (9 up, 1 down); PMID 19959747, 36938425, 34374127, 24817011, 16093915, 35689861, 33537030, 30415472 and 3 more
- TET1: ExTRI2; PMID 36643045
- TFAM: ExTRI2 (4 up, 0 down); PMID 22312125, 16230352, 17179207, 23050650
- TFAP2A (transcription factor AP-2 alpha): ExTRI2 (2 up, 0 down); PMID 23393395
- TFF1: ExTRI2; PMID 11139588, 18450422
- TFF3: ExTRI2; PMID 36002083
- TFRC: ExTRI2 (6 up, 0 down); PMID 24557623, 31213851, 25385842, 30108502
- TGFA: ExTRI2 (4 up, 0 down); PMID 20042669, 27633013, 30034618, 26797516, 20525691
- TGFB1: ExTRI2 (47 up, 15 down); PMID 33299873, 21240525, 23729330, 24530597, 21925532, 36166219, 21289053, 28075049 and 49 more
- TGFB3: ExTRI2 (3 up, 1 down); PMID 37904673, 19765562, 36771423
- TGFBR1: ExTRI2 (5 up, 1 down); PMID 34826189, 33157202, 26315674, 32702244, 25885904
- TGIF1: ExTRI2 (2 up, 0 down); PMID 21649584, 25791921, 25537191
- TGM2: ExTRI2 (7 up, 0 down); PMID 17460246, 33753551, 36041715, 21525012, 18295389
- TH: ExTRI2 (6 up, 0 down); PMID 34346167, 22138155, 26648392, 35093813, 35128867, 28190476
- THBD: ExTRI2 (4 up, 0 down); PMID 20472895, 19091791, 33886813
- THBS1: ExTRI2 (18 up, 14 down); PMID 16754856, 16478297, 26033700, 36909183, 16924472, 20494556, 28339036, 25963668 and 15 more
- THBS2: ExTRI2 (4 up, 5 down); PMID 12861025, 25389299, 21624372, 37696083, 34784607
- TIAM1: ExTRI2 (4 up, 0 down); PMID 23442323, 28666462, 34487727, 34566971, 16249175, 17219408, 20444703
- TIE1: ExTRI2; PMID 36814284
- TIGAR: ExTRI2 (3 up, 0 down); PMID 27491040, 34299056
- TIMP1: ExTRI2 (15 up, 5 down); PMID 11551917, 31837357, 36690987, 35966296, 27113051, 16107690, 22305890, 31926164 and 10 more
- TIMP2: ExTRI2 (7 up, 1 down); PMID 11551917, 30129054, 20382513, 16005185, 36291151, 32806646, 23811101
- TIMP3: ExTRI2 (7 up, 1 down); PMID 17376651, 32038242, 27155335, 23313877
- TJP1: ExTRI2 (15 up, 5 down); PMID 23019073, 29378301, 36199030, 32687961, 34761338, 28193579, 36769107, 24051092 and 14 more
- TJP2: ExTRI2; PMID 29755115
- TLR2: ExTRI2 (3 up, 0 down); PMID 24378401, 35733095, 20798518
- TLR6: ExTRI2 (2 up, 0 down); PMID 25598661, 25593648
- TLR7: ExTRI2; PMID 19426550
- TMEFF1: ExTRI2; PMID 35771155
- TMEM175: ExTRI2; PMID 37238672, 34638858, 36609826
- TMOD3: ExTRI2; PMID 31313392
- TMSB10: ExTRI2 (2 up, 0 down); PMID 33686397
- TNC: ExTRI2 (9 up, 1 down); PMID 16245312, 16374482, 23454256, 35917517, 30952646, 30904401, 31706751, 10629425
- TNF: ExTRI2 (79 up, 29 down); PMID 23469174, 17367758, 30378113, 29899688, 16870179, 18523362, 18575316, 21836068 and 98 more
- TNFAIP3: ExTRI2 (3 up, 1 down); PMID 31755338, 12717428, 35582627, 27183919
- TNFAIP8: ExTRI2; PMID 36602393
- TNFRSF10A: ExTRI2 (2 up, 0 down); PMID 16023111, 29638207
- TNFRSF11B: ExTRI2 (7 up, 0 down); PMID 12067713, 37709574, 26825871, 25290095, 36337646, 30201908, 25263088, 33645479 and 2 more
- TNFRSF12A: ExTRI2 (2 up, 1 down); PMID 16809572, 35140605, 16945157
- TNFRSF17: ExTRI2; PMID 26914861
- TNFRSF1B: ExTRI2; PMID 16870179
- TNFRSF4: ExTRI2 (2 up, 0 down); PMID 23896866
- TNFRSF6B (TNF receptor superfamily member 6b): ExTRI2 (7 up, 0 down); PMID 27218286, 19050262, 33718119, 24107265, 29057478
- TNFRSF9: ExTRI2 (2 up, 0 down); PMID 31058559
- TNFSF11: ExTRI2 (12 up, 3 down); PMID 34585393, 27040945, 26825871, 29149180, 37809066, 36566872, 32169280, 17549607 and 10 more
- TNMD: ExTRI2; PMID 33499914
- TNNI3: ExTRI2; PMID 19801490
- TNS4: ExTRI2; PMID 23625726
- TOP2A: ExTRI2 (3 up, 0 down); PMID 28506909, 28075472
- TOP2B: ExTRI2; PMID 26518113
- TOX4: ExTRI2; PMID 23149922
- TP53I3: ExTRI2; PMID 34362378
- TP53RK: ExTRI2 (3 up, 0 down); PMID 17712528
- TPPP: ExTRI2; PMID 31631174
- TPSAB1: ExTRI2; PMID 26272420
- TRAF1: ExTRI2; PMID 19372569
- TRAIP: ExTRI2; PMID 26369285
- TRAT1: ExTRI2; PMID 35322421
- TREM2: ExTRI2 (2 up, 0 down); PMID 30684126, 35432728
- TRHR: ExTRI2 (2 up, 0 down); PMID 28065941, 25278044
- TRIB1: ExTRI2 (2 up, 0 down); PMID 25278044
- TRIB3: ExTRI2 (4 up, 3 down); PMID 18316073, 28871113, 27084529, 26190261, 29079702, 32728173, 34921839, 28782643
- TRIM14: ExTRI2; PMID 33982666
- TRIM15: ExTRI2; PMID 36670097
- TRIM21: ExTRI2; PMID 37393840
- TRIM22: ExTRI2; PMID 23659673
- TRIM44 (TRIM family member 44): ExTRI2; PMID 31849481
- TRIM59: ExTRI2; PMID 28534983
- TRIM72: ExTRI2; PMID 20139895
- TRIP13: ExTRI2 (2 up, 0 down); PMID 35032258, 37669963
- TRPA1: ExTRI2; PMID 35158017
- TRPC1: ExTRI2; PMID 27412116
- TRPC6: ExTRI2 (3 up, 0 down); PMID 27960162, 29643035, 29141922
- TRPM6: ExTRI2 (2 up, 0 down); PMID 21073857
- TRPM8: ExTRI2; PMID 33432591
- TRPV1: ExTRI2 (5 up, 1 down); PMID 27626482, 28587873, 34646326, 30523230, 31148262
- TRPV4: ExTRI2; PMID 27926982
- TSC1: ExTRI2; PMID 16357133, 23810968, 20371605, 30143532, 14668532, 24662006
- TSC22D1: ExTRI2; PMID 26847587
- TSHR: ExTRI2 (2 up, 0 down); PMID 28965266, 24353283
- TSLP: ExTRI2 (2 up, 0 down); PMID 32623837, 28400057
- TSPAN8: ExTRI2; PMID 31933886, 31700906
- TSPYL5: ExTRI2; PMID 34163000
- TTC3: ExTRI2; PMID 20059950
- TTK: ExTRI2; PMID 37352361
- TTR: ExTRI2; PMID 37688511
- TUBB3: ExTRI2 (6 up, 0 down); PMID 31961017, 28075472, 26373733, 22411898
- TUFT1: ExTRI2 (3 up, 0 down); PMID 34904343, 34257606, 36380570
- TUG1: ExTRI2; PMID 30099814, 28352787, 37620425
- TWIST1: ExTRI2 (30 up, 3 down); PMID 22060274, 19243631, 30250599, 23832765, 29088803, 25313909, 35803962, 25635866 and 26 more
- TXLNG: ExTRI2; PMID 32665601
- TXN: ExTRI2 (6 up, 1 down); PMID 30796965, 23239345, 18983687, 37760004, 29936883, 32709140, 26981780, 19633316 and 1 more
- TYMP: ExTRI2 (5 up, 2 down); PMID 24447935, 30563166, 30668408, 23299493, 22480737, 38044947
- TYMS: ExTRI2 (10 up, 1 down); PMID 26787540, 31630149, 27666600, 28454878, 17072343
- UBASH3B: ExTRI2 (4 up, 1 down); PMID 16916907, 30568501, 16367946, 17971516, 9556616, 30613786, 21378028, 35116948
- UBE2J1: ExTRI2; PMID 33632059
- UBE2Q1: ExTRI2; PMID 33770685
- UBR5: ExTRI2; PMID 34655772
- UCA1: ExTRI2 (2 up, 1 down); PMID 29642505, 28569779, 24069250, 29328452, 30628639
- UCHL1: ExTRI2; PMID 37246623
- UCN2: ExTRI2; PMID 23579487
- UCP1: ExTRI2 (8 up, 0 down); PMID 12525499, 27740628, 35014608, 26607153, 33637697, 30158592, 34847724, 36227376
- UCP2: ExTRI2; PMID 32156173, 26666173
- UCP3: ExTRI2; PMID 31158782
- UGDH: ExTRI2 (2 up, 0 down); PMID 18717819
- UGT1A1 (UDP glucuronosyltransferase family 1 member A1): ExTRI2; PMID 36525138
- UHMK1: ExTRI2; PMID 34708547
- UHRF1: ExTRI2; PMID 36593255, 34188537
- UMPS: ExTRI2; PMID 35169125
- USP1: ExTRI2; PMID 36261513
- USP11: ExTRI2; PMID 31993801
- USP13: ExTRI2; PMID 30986623
- USP14 (ubiquitin specific peptidase 14): ExTRI2; PMID 26523394, 27542828, 31676235
- USP17L9P: ExTRI2; PMID 35387085
- USP39: ExTRI2; PMID 28286270
- USP7: ExTRI2; PMID 33869052, 33780361
- UTRN: ExTRI2 (7 up, 0 down); PMID 22734004, 18753145, 18986978, 33161133, 21245083
- UTS2R (urotensin 2 receptor): ExTRI2; PMID 37173432
- VASP: ExTRI2; PMID 30002604
- VAV2: ExTRI2; PMID 12955089
- VAV3: ExTRI2; PMID 25676701, 34711926, 16762975
- VCAM1: ExTRI2 (73 up, 8 down); PMID 24714064, 31978797, 26917991, 19520742, 26414399, 17669626, 31075190, 19005408 and 58 more
- VCAN: ExTRI2 (3 up, 0 down); PMID 30944246, 24462709, 18675921
- VCP: ExTRI2; PMID 16551632, 23233838, 16027165
- VEGFA: ExTRI2 (495 up, 59 down); PMID 17537803, 32791190, 16715132, 25548280, 25662279, 24375547, 18288940, 28691643 and 477 more
- VEGFC: ExTRI2 (26 up, 2 down); PMID 27345723, 30317243, 22023263, 21710490, 26824419, 22496919, 36766725, 21904903 and 19 more
- VEGFD: ExTRI2 (4 up, 0 down); PMID 26884842, 18941249, 25884175, 27748846
- VGF: ExTRI2 (4 up, 0 down); PMID 26212236, 18772239, 25542689
- VIM: ExTRI2 (53 up, 14 down); PMID 18712785, 21138482, 29193730, 25149531, 20856200, 28410212, 31136988, 34216991 and 70 more
- VIP: ExTRI2; PMID 29997506
- VIPR2: ExTRI2; PMID 20196778
- VN1R17P: ExTRI2; PMID 34826189
- VTI1B: ExTRI2; PMID 30461198
- VWF: ExTRI2 (2 up, 0 down); PMID 34582363, 17928113, 33447425, 38099316
- WASF1: ExTRI2; PMID 10833423, 12181570
- WASF2: ExTRI2 (5 up, 0 down); PMID 15530867, 11329366, 17510295, 16702231, 14765121, 28978070, 12853475
- WASF3: ExTRI2 (2 up, 0 down); PMID 32104680
- WDHD1: ExTRI2; PMID 35422862, 20028748
- WDR5: ExTRI2 (2 up, 0 down); PMID 36016936, 28300833
- WIPF1: ExTRI2; PMID 29890731, 38026208
- WNK1: ExTRI2 (3 up, 0 down); PMID 15799971, 30410865, 37652923, 14611643, 37544354
- WNT3: ExTRI2 (2 up, 0 down); PMID 37486965, 29662193
- WNT4: ExTRI2; PMID 20200966
- WNT5A: ExTRI2 (8 up, 0 down); PMID 24331994, 30662831, 25303486, 23667667, 36374171
- WNT7A: ExTRI2 (2 up, 0 down); PMID 32174831
- WT1: ExTRI2 (3 up, 2 down); PMID 15674342, 17728783, 24228711, 27014421
- XBP1: ExTRI2 (2 up, 1 down); PMID 25190803, 22644804, 35863429, 31907023
- XIAP: ExTRI2 (39 up, 13 down); PMID 19726736, 14645242, 18949618, 33631302, 16278380, 12633505, 15339911, 21816851 and 53 more
- XPC: ExTRI2 (3 up, 1 down); PMID 33202406, 29953987, 21149730
- XRCC1: ExTRI2 (10 up, 0 down); PMID 28676400, 26046675, 25662161, 29117108
- XRCC5: ExTRI2 (3 up, 0 down); PMID 31473257
- XRCC6: ExTRI2 (4 up, 1 down); PMID 31473257, 24374738, 19247369
- YAP1: ExTRI2 (24 up, 3 down); PMID 36801645, 37644376, 28972170, 29693249, 36226237, 24100865, 33882318, 28903400 and 29 more
- YBX1: ExTRI2 (7 up, 2 down); PMID 22417301, 15806160, 27391337, 24770864, 37634766, 30907986, 16721060, 35929633 and 2 more
- YWHAZ: ExTRI2 (4 up, 0 down); PMID 11956222, 19683525, 31141164, 34195070, 28666999, 35712251, 36265525
- YY1: ExTRI2 (5 up, 0 down); PMID 29620222, 27225481, 25775215
- ZBTB7A: ExTRI2; PMID 23027183
- ZC3H12A (zinc finger CCCH-type containing 12A): ExTRI2 (4 up, 0 down); PMID 27035356, 26329288, 27866190, 26608530
- ZEB1: ExTRI2 (21 up, 4 down); PMID 22906492, 21954225, 29499765, 27655691, 35803962, 32850368, 28731194, 29052277 and 22 more
- ZEB2: ExTRI2 (10 up, 3 down); PMID 21954225, 19424592, 30825262, 29052277, 31024010, 24885194, 31348943, 19243631 and 1 more
- ZFPM2: ExTRI2; PMID 33173620
- ZNF217: ExTRI2 (2 up, 0 down); PMID 27176634, 37080415, 32721948, 16203743
- ZNF281: ExTRI2; PMID 34056009
- ZNF322: ExTRI2; PMID 31399647
- ZNF580: ExTRI2; PMID 30423583
- ZYX (zyxin): ExTRI2; PMID 16200208

Repressed targets (686):
- MIR27B: ExTRI2; PMID 27345723
- PAX3: ExTRI2; PMID 22333587, 24107448, 33182548
- BST2: ExTRI2 (2 up, 1 down); PMID 36929425, 31957537
- KCNJ10: ExTRI2 (1 up, 1 down); PMID 38074810, 31042800
- GPX4: ExTRI2 (2 up, 3 down); PMID 38102129, 37185889, 36528956, 35835748, 38056149, 37008632
- FOXA1: ExTRI2 (0 up, 4 down); PMID 30882397, 26363213
- AICDA: ExTRI2 (1 up, 1 down); PMID 22422878, 29541074, 33416167
- PDPN: ExTRI2 (1 up, 1 down); PMID 26722465, 22394497
- CASP8: ExTRI2 (1 up, 1 down); PMID 21168190, 35660351, 21854868, 30569123
- ERN1: ExTRI2 (2 up, 2 down); PMID 31597912, 29184100, 29674750, 29444456, 26381511, 35379745, 23922774, 28070992
- FOXC2: ExTRI2 (1 up, 2 down); PMID 23300339, 22410781, 30791863, 32430705
- MIR301A: ExTRI2; PMID 26967567
- CLNK: ExTRI2; PMID 27610015
- AQP1: ExTRI2 (2 up, 2 down); PMID 31632551, 32900356, 31619255, 29956781
- IGFBP5: ExTRI2 (7 up, 4 down); PMID 11973331, 11956204, 10601276, 19897600, 27893412, 24333816, 37130273, 33086062 and 1 more
- MNX1 (motor neuron and pancreas homeobox 1): ExTRI2 (1 up, 2 down); PMID 21887250, 28611045, 36226248
- ERCC2: ExTRI2; PMID 34659643
- FKBP5: ExTRI2 (0 up, 2 down); PMID 30737086, 23650284, 25220373, 32760250
- TIMP4: ExTRI2; PMID 33995548
- NFAT5 (nuclear factor of activated T cells 5): ExTRI2 (3 up, 3 down); PMID 23324178, 20685965, 36934264
- ATG12 (autophagy related 12): ExTRI2 (0 up, 2 down); PMID 38010098, 30228064
- PMS2: ExTRI2 (0 up, 2 down); PMID 25528216, 28767177
- INPPL1: ExTRI2; PMID 24228114, 19033458
- GDE1 (glycerophosphodiester phosphodiesterase 1): ExTRI2; PMID 27157613
- GPNMB: ExTRI2; PMID 25889792
- TXNIP: ExTRI2 (3 up, 13 down); PMID 28367274, 23305039, 26826652, 29813102, 27753144, 34162834, 37547922, 33295913 and 1 more
- PTEN: ExTRI2 (23 up, 123 down); PMID 31240704, 29725418, 23129115, 26597586, 26135006, 14623898, 34204873, 18414037 and 178 more
- NFIC: ExTRI2; PMID 30952372
- FAM215A (family with sequence similarity 215 member A): ExTRI2; PMID 32973135, 21380726
- GCG: ExTRI2 (2 up, 3 down); PMID 28881681, 20573722, 31228040, 34464683, 19933838, 26487674, 23316165, 38077805 and 1 more
- CASP10: ExTRI2; PMID 16912191
- OTUD1: ExTRI2 (0 up, 2 down); PMID 36640312, 35280681
- HTRA3: ExTRI2; PMID 37527738
- CHEK1: ExTRI2 (5 up, 9 down); PMID 28573382, 18413794, 20495005, 15107605, 27163202, 20679434, 24260231, 18812521 and 2 more
- STIM2: ExTRI2; PMID 24523925
- GJA4: ExTRI2 (0 up, 2 down); PMID 32968622
- YBX3: ExTRI2; PMID 26146542
- BTRC: ExTRI2 (0 up, 2 down); PMID 22705645, 34963561, 36829224
- ATF6: ExTRI2 (0 up, 2 down); PMID 31597912, 31907023, 23922774
- ACACA: ExTRI2 (3 up, 3 down); PMID 35836951, 32481546, 34311471, 35904817, 9624999, 32002539, 21638027
- CHEK2: ExTRI2 (0 up, 2 down); PMID 15930307, 17172425, 21317204
- ATG14: ExTRI2 (1 up, 1 down); PMID 30348524
- CDK5: ExTRI2; PMID 36586552, 15208659, 29936883
- HBP1: ExTRI2 (0 up, 4 down); PMID 29355710, 28099936, 30538293, 30683982
- SPOP: ExTRI2; PMID 33200474
- TNXB: ExTRI2; PMID 35128835, 30697971
- PIK3IP1: ExTRI2 (2 up, 2 down); PMID 31900384, 26655604, 33082912, 36232694
- MEN1 (menin 1): ExTRI2 (1 up, 5 down); PMID 21693693, 23208416, 22166975
- ESRP1: ExTRI2; PMID 31868203
- BNIP3L (BCL2 interacting protein 3 like): ExTRI2; PMID 28006775
- OSTN (osteocrin): ExTRI2 (1 up, 1 down); PMID 33955191, 26668395
- NF2 (NF2, moesin-ezrin-radixin like (MERLIN) tumor suppressor): ExTRI2 (0 up, 2 down); PMID 15743831, 21750658, 19262146, 17891137, 11782491, 11703924, 26049313, 11719502 and 2 more
- ANXA6 (annexin A6): ExTRI2 (1 up, 1 down); PMID 32373608, 25081544
- MITF: ExTRI2 (7 up, 25 down); PMID 25934572, 33545118, 16867216, 30414415, 31377156, 28695326, 29399291, 20487197 and 26 more
- GAS1: ExTRI2 (0 up, 2 down); PMID 27453337, 24220341, 31777535
- DPP4: ExTRI2 (1 up, 1 down); PMID 30134935, 31316183
- SKI: ExTRI2 (0 up, 2 down); PMID 19875456
- GNRH1: ExTRI2 (3 up, 9 down); PMID 12138087, 27309941, 35770474, 33165202, 37992829, 34458005, 17332061, 9973250
- SQSTM1: ExTRI2 (3 up, 3 down); PMID 29989092, 33584322, 24126619, 33677703, 30690083, 26648842, 23474308, 30451833
- LIPG: ExTRI2 (0 up, 2 down); PMID 25825274, 31654716
- PHLDA3: ExTRI2 (0 up, 3 down); PMID 32312982, 29072699, 25961455, 36744439
- CYP2E1: ExTRI2 (0 up, 3 down); PMID 23548611, 23920219
- DUSP4: ExTRI2 (1 up, 2 down); PMID 37964351, 31653047
- ACO1: ExTRI2 (1 up, 2 down); PMID 25239763, 27766034
- CASP9: ExTRI2 (8 up, 17 down); PMID 14628071, 31317640, 26117016, 18372105, 16150462, 34555720, 24938444, 31638199 and 28 more
- PDCD6: ExTRI2; PMID 37005078
- B4GALT1: ExTRI2; PMID 12951046
- BMP7: ExTRI2 (1 up, 2 down); PMID 25670795, 28534975
- GLYAT: ExTRI2 (0 up, 2 down); PMID 33968740, 35463385
- CCR2: ExTRI2 (1 up, 1 down); PMID 31034839, 36566220, 17922026
- RASA1: ExTRI2; PMID 38202644, 30864691, 35841005
- HADH: ExTRI2; PMID 29100311
- MLH1: ExTRI2; PMID 25528216
- YWHAE (tyrosine 3-monooxygenase/tryptophan 5-monooxygenase activation protein epsilon): ExTRI2; PMID 28164444, 28666999
- FYN: ExTRI2 (4 up, 2 down); PMID 21480388, 24311782, 24597671, 27349276
- HOXC11: ExTRI2 (2 up, 2 down); PMID 35182065, 28541373, 24955524
- GFAP: ExTRI2 (4 up, 4 down); PMID 34549707, 32170571, 27787894, 17638387, 37326908, 19666061, 28881783, 32013718 and 1 more
- AFF1: ExTRI2 (0 up, 2 down); PMID 30575893
- TP53: ExTRI2 (49 up, 105 down); PMID 24525337, 27082635, 24213576, 25109960, 33093643, 18317451, 19966853, 15763944 and 162 more
- IRAK1: ExTRI2 (1 up, 1 down); PMID 28059970, 30361091
- MIR122: ExTRI2; PMID 29248466
- KIF2C: ExTRI2; PMID 37142638
- CPEB1: ExTRI2; PMID 33528808
- EIF4G2 (eukaryotic translation initiation factor 4 gamma 2): ExTRI2 (2 up, 2 down); PMID 22555068, 18491231
- HAMP: ExTRI2; PMID 28971221
- PAX7: ExTRI2 (1 up, 1 down); PMID 33038070, 34852207
- SOST: ExTRI2 (0 up, 3 down); PMID 31708103
- IL17RA: ExTRI2 (1 up, 2 down); PMID 33082827, 29463070, 18348982
- TSC22D3: ExTRI2 (1 up, 2 down); PMID 18499442, 38039755
- SEMA3A: ExTRI2 (0 up, 2 down); PMID 33838126
- WNT2: ExTRI2; PMID 30266653
- FLG: ExTRI2 (1 up, 1 down); PMID 27913303, 26045045, 34691014
- ANKRD1: ExTRI2 (1 up, 1 down); PMID 22085644
- PSMC3: ExTRI2; PMID 21991300
- HOXC12: ExTRI2; PMID 24955524
- FASLG: ExTRI2 (5 up, 25 down); PMID 20814244, 15665818, 11756562, 33900313, 20404348, 21243487, 14701673, 14576824 and 20 more
- HTR1A: ExTRI2; PMID 24090638
- MAFB: ExTRI2 (1 up, 1 down); PMID 31001561, 35237277
- RAG2: ExTRI2 (0 up, 2 down); PMID 18469817, 22267219
- IL12A: ExTRI2 (1 up, 1 down); PMID 16367946, 26062743
- NODAL: ExTRI2 (1 up, 1 down); PMID 31202735
- ULK1: ExTRI2 (2 up, 4 down); PMID 28059582, 36061025, 23964069, 34302896, 31595201, 28492544, 34352574, 33706171 and 3 more
- ICOSLG: ExTRI2; PMID 37705722
- USP12: ExTRI2; PMID 34381028
- KCNJ1: ExTRI2 (1 up, 2 down); PMID 21355052, 26491696
- KHDRBS1: ExTRI2; PMID 36120586
- CDH1: ExTRI2 (37 up, 96 down); PMID 26033689, 23227138, 29416661, 20972462, 30021369, 15969343, 19509250, 21468544 and 128 more
- EIF2AK2: ExTRI2 (1 up, 1 down); PMID 20309637
- PLN (phospholamban): ExTRI2 (1 up, 1 down); PMID 32489586, 24651516, 7208360, 29179218
- DDIT3: ExTRI2 (4 up, 7 down); PMID 16375864, 21132068, 26891914, 22622069, 31111379, 34123711, 27658547, 25938832 and 2 more
- A2M: ExTRI2; PMID 12456685
- ADARB1: ExTRI2; PMID 31968217, 35177985
- INPP4A: ExTRI2; PMID 22986054
- UVRAG: ExTRI2 (0 up, 7 down); PMID 23200933, 25216078, 22810004
- NR3C1: ExTRI2 (3 up, 4 down); PMID 27717743, 32371590, 34017210, 24291004, 38039755, 23201176
- BNIP3: ExTRI2 (3 up, 3 down); PMID 19088195, 35605642, 24280934, 19634137, 31936236, 31374232, 22297293, 23100026 and 2 more
- RASSF1: ExTRI2 (1 up, 1 down); PMID 24001151, 30045022
- PROS1: ExTRI2 (1 up, 1 down); PMID 20936695, 31111330
- RPS3: ExTRI2; PMID 20605787, 30213050
- SESN3: ExTRI2; PMID 19061837
- CA9: ExTRI2 (0 up, 2 down); PMID 19342157, 36905861
- TERC: ExTRI2; PMID 35323972
- ATP7B: ExTRI2; PMID 27523629
- BCL2L2: ExTRI2 (2 up, 3 down); PMID 19114998, 35442994, 24384683, 30889206, 21422525
- PSENEN: ExTRI2 (0 up, 2 down); PMID 29899688
- PTRH2: ExTRI2; PMID 25211327
- SYNPO2: ExTRI2; PMID 34195444
- GTF2I (general transcription factor IIi): ExTRI2; PMID 22274952
- ELK3: ExTRI2; PMID 27301639
- RPS15A: ExTRI2; PMID 26537582
- GRM1: ExTRI2; PMID 37036756, 34359771
- ZHX2: ExTRI2 (2 up, 4 down); PMID 11443134, 11457831, 16854453, 12944902, 10576742, 35810308, 10576741, 17107963
- MIR128-1: ExTRI2; PMID 23606743
- IL7: ExTRI2; PMID 20823247, 30612403
- ANKH: ExTRI2; PMID 20187155
- DIABLO: ExTRI2 (0 up, 2 down); PMID 22052903, 35806364, 18788627
- NF1: ExTRI2; PMID 25534823
- MAFK: ExTRI2 (0 up, 2 down); PMID 20233453
- NMT1: ExTRI2 (1 up, 1 down); PMID 36967718, 30154572, 19360752
- HEPACAM: ExTRI2 (0 up, 2 down); PMID 24645843
- ABCB11: ExTRI2 (1 up, 1 down); PMID 27237619
- TLR3: ExTRI2 (1 up, 1 down); PMID 23060458, 19426550
- SOCS2: ExTRI2; PMID 20849614
- TNFRSF1A: ExTRI2; PMID 37341216
- CDH18: ExTRI2 (0 up, 2 down); PMID 37025097
- WTAP: ExTRI2; PMID 19605357
- IGFBP7: ExTRI2; PMID 27941714
- CDH15 (cadherin 15): ExTRI2; PMID 33755174
- MYLK: ExTRI2; PMID 25655748, 19074484
- MAP1LC3A: ExTRI2 (9 up, 12 down); PMID 24131573, 33677703, 20876581, 34257801, 31750010, 19799812, 23200933, 29484437 and 14 more
- MIR433: ExTRI2 (0 up, 2 down); PMID 33621431
- PRKAA1 (protein kinase AMP-activated catalytic subunit alpha 1): ExTRI2 (3 up, 3 down); PMID 22692960, 25172224, 34854518, 32382009, 30218791, 20203304
- CA11: ExTRI2; PMID 30636076
- MAP3K12: ExTRI2; PMID 25802931
- IGKV7-3: ExTRI2 (1 up, 2 down); PMID 17557191, 18161870
- TYR: ExTRI2 (6 up, 15 down); PMID 25934572, 21972008, 24346861, 18803655, 26524968, 30414415, 15760340, 37379954 and 14 more
- MACF1: ExTRI2; PMID 35857251
- NPC1: ExTRI2 (0 up, 3 down); PMID 34183444, 26283546
- PRIM2: ExTRI2; PMID 23703121
- MIR27A: ExTRI2; PMID 27594411
- IVL: ExTRI2 (1 up, 3 down); PMID 17070098, 15805105
- GFI1: ExTRI2 (0 up, 2 down); PMID 33761360, 22832227, 27634378
- AGTRAP: ExTRI2 (1 up, 1 down); PMID 21321983, 30030219, 26930476
